Caption: Sucralose Metabolic Impacts on Differentiated Human Neuroblastoma Cells (SH-SY5Y cell line). Cells were differentiated using all-trans-retinoic acid (ATRA) for nine days. Differentiated cells were then treated with three different concentrations of sucralose (SUC). Afterwards, cells were treated with insulin and/or levodopa.
Paper: Sucralose Targets the Insulin Signaling Pathway in the SH-SY5Y Neuroblastoma Cell Line. Marina Čović, et al. Metabolites. 2023 Jul;13(7):817. PMC10385368, F1
Pathway figure: Sucralose Targets the Insulin Signaling Pathway in the SH-SY5Y Neuroblastoma Cell Line
